# FBXL21P (F-box and leucine rich repeat protein 21, pseudogene)

Organism: Homo sapiens
Source: UbiBrowser, known E3 ligase substrates

E3 family: F-box

Substrates (2):
- CRY1 (cryptochrome circadian regulator 1): PMID 24658274
- CRY2 (cryptochrome circadian regulator 2): PMID 24658274
